FATE1 (Homo sapiens): relations recorded in Comparative Toxicogenomics Database
Gene-to-gene relations here were derived automatically, often by joining two papers through a shared chemical. They need not mean that one gene acts on the other.

FATE1 is affected by 5-aza-2'-deoxycytidine [PMID 19401350]; BKM120 [PMID 36139627]; CGP 52608 [PMID 28238834]; aflatoxin B1 [PMID 27153756]; benzo[a]pyrene [PMID 27901495]; sotorasib [PMID 36139627]; trametinib [PMID 36139627]; valproic acid [PMID 29154799].
FATE1 is in a complex with RORA.